A KEGG ortholog group

## Pathways
Human T-cell leukemia virus 1 infection (map05166)

## Diseases
Salivary gland cancer (H01508)

## Functional classification
KEGG Orthology (KO) > Brite Hierarchies > Protein families: genetic information processing > Mitochondrial biogenesis
Mitochondrial biogenesis > Mitochondrial quality control factors > Regulator of mitochondrial biogenesis > Coactivators

This ortholog is CREB-regulated transcription coactivator 1.
KEGG ortholog K15309
Symbol: CRTC1, TORC1

## Genes in model organisms
Homo sapiens (human): CRTC1
Mus musculus (house mouse): Crtc1
Rattus norvegicus (rat): Crtc1
Danio rerio (zebrafish): crtc1b, crtc1a

## References
Conkright MD et al. TORCs: transducers of regulated CREB activity. Mol Cell 12:413-23 (2003) doi:10.1016/j.molcel.2003.08.013
Iourgenko V et al. Identification of a family of cAMP response element-binding protein coactivators by genome-scale functional analysis in mammalian cells. Proc Natl Acad Sci U S A 100:12147-52 (2003) doi:10.1073/pnas.1932773100
